Selenop (MGI:MGI:894288)
Organism: Mus musculus
Type: Gene Ontology causal activity model

Annotated activities:
- Selenop acts causally upstream of or within regulation of growth [mutant phenotype: PMID 12574155]
- Selenop acts causally upstream of or within post-embryonic development [mutant phenotype: PMID 14664694]
- Selenop acts causally upstream of or within brain development [mutant phenotype: PMID 14704310]
- Selenop acts causally upstream of or within sexual reproduction [mutant phenotype: PMID 12574155]
- Selenop acts causally upstream of or within locomotory behavior [mutant phenotype: PMID 14664694]
- Selenop acts causally upstream of or within selenium compound metabolic process [direct assay: PMID 12574155]
- Selenop has selenium binding [direct assay: PMID 12574155]
Other statements:
- Selenop (located in extracellular region (part of plasma)) [direct assay: PMID 24274065]
- Selenop (located in extracellular region) [author statement supported by traceable reference: PMID 9288402]
- Selenop (located in extracellular region) [direct assay: PMID 12574155]